Reactions and enzymes of one metabolic pathway
- no enzyme assigned; cysteine dioxygenase (EC 1.13.11.20) [Homo sapiens CDO1; Mus musculus Cdo1; Arabidopsis thaliana PCO1, PCO2, PCO3, PCO4, PCO5; Bacillus subtilis subsp. subtilis str. 168 cdoA]; L-cysteinyl-L-histidinylsulfoxide synthase (EC 1.14.99.52): L-cysteine + O2 = 3-sulfinoalanine
   note: natural substrates
   ids: KEGG R00893; MetaCyc CYSTEINE-DIOXYGENASE-RXN; SABIO-RK 1216,14729; BRENDA BR40484
-  (EC SPONTANEOUS); spontaneous reaction (EC 0.0.0.0);  (EC 3.13.1): H2O + 3-sulfinylpyruvate = H+ + pyruvate + sulfite
   note: non-enzymatic; natural substrates
   ids: KEGG R04861; MetaCyc 3-SULFINYL-PYRUVATE-SPON-RXN; BRENDA BR52888
-  (EC 2.6.1); aspartate transaminase (EC 2.6.1.1) [Homo sapiens GOT1L1, GOT1, GOT2; Mus musculus Got1l1, Got1, Got2; Saccharomyces cerevisiae S288C AAT2, AAT1; Escherichia coli K-12 aspC; Arabidopsis thaliana ASP1, ASP2, ASP3, ASP4, ASP5, PAT; Bacillus subtilis subsp. subtilis str. 168 aspB, yhdR]; cysteine transaminase (EC 2.6.1.3) [Homo sapiens GOT1, CISD1; Mus musculus Got1, Cisd1]; cysteine-conjugate transaminase (EC 2.6.1.75): L-cysteine sulfinic acid + 2-oxoglutarate = 2-oxo-3-sulfinopropionic acid + L-glutamate
   note: natural substrates
   ids: KEGG R02619; MetaCyc 3-SULFINOALANINE-AMINOTRANSFERASE-RXN; SABIO-RK 2523; BRENDA BS356302
Gene names in square brackets are Swiss-Prot proteins with that EC number.

Pathway: L-cysteine degradation I (MetaCyc pathway; reactions matched in BKMS-react)